Estradiol
Anguilla japonica, Comparative Toxicogenomics Database, MeSH D004958

Estradiol affects the expression of mRNA:
- ANGPT1 (PMID 19962446)

Estradiol results in increased expression of mRNA:
- VEGFA (PMID 16807025)
